Left side:
- FAD [FAD(3−)]: CHEBI:57692; formula C27H30N9O15P2, charge -3; SMILES Cc1cc2nc3c(=O)[n-]c(=O)nc-3n(C[C@H](O)[C@H](O)[C@H](O)COP(=O)([O-])OP(=O)([O-])OC[C@H]3O[C@@H](n4cnc5c(N)ncnc54)[C@H](O)[C@@H]3O)c2cc1C
- NADPH [NADPH(4−)]: CHEBI:57783; formula C21H26N7O17P3, charge -4; SMILES NC(=O)C1=CN([C@@H]2O[C@H](COP(=O)([O-])OP(=O)([O-])OC[C@H]3O[C@@H](n4cnc5c(N)ncnc54)[C@H](OP(=O)([O-])[O-])[C@@H]3O)[C@@H](O)[C@H]2O)C=CC1
- O2 [dioxygen]: CHEBI:15379; formula O2, charge 0; SMILES O=O
- 2 x H(+) [hydron]: CHEBI:15378; formula H, charge 1; SMILES [H+]
Right side:
- FADH2-C4alpha-hydroperoxide [FADH2-C4α-hydroperoxide(2−)]: CHEBI:142775; formula C27H33N9O17P2, charge -2; SMILES Cc1cc2c(cc1C)N(C[C@H](O)[C@H](O)[C@H](O)COP(=O)([O-])OP(=O)([O-])OC[C@H]1O[C@@H](n3cnc4c(N)ncnc43)[C@H](O)[C@@H]1O)C1=NC(=O)NC(=O)C1(OO)N2
- NADP(+) [NADP(3−)]: CHEBI:58349; formula C21H25N7O17P3, charge -3; SMILES NC(=O)c1ccc[n+]([C@@H]2O[C@H](COP(=O)([O-])OP(=O)([O-])OC[C@H]3O[C@@H](n4cnc5c(N)ncnc54)[C@H](OP(=O)([O-])[O-])[C@@H]3O)[C@@H](O)[C@H]2O)c1
Reaction SMILES (left to right): CC1=CC2=C(C=C1C)N(C[C@H](O)[C@H](O)[C@H](O)COP(=O)([O-])OP(=O)([O-])OC[C@H]1O[C@@H](N3C=NC4=C3N=CN=C4N)[C@H](O)[C@@H]1O)C1=NC(=O)[N-]C(=O)C1=N2.NC(=O)C1=CN([C@@H]2O[C@H](COP(=O)([O-])OP(=O)([O-])OC[C@H]3O[C@@H](N4C=NC5=C4N=CN=C5N)[C@H](OP(=O)([O-])[O-])[C@@H]3O)[C@@H](O)[C@H]2O)C=CC1.O=O.[H+].[H+]>>CC1=CC2=C(C=C1C)N(C[C@H](O)[C@H](O)[C@H](O)COP(=O)([O-])OP(=O)([O-])OC[C@H]1O[C@@H](N3C=NC4=C3N=CN=C4N)[C@H](O)[C@@H]1O)C1=NC(=O)NC(=O)C1(OO)N2.NC(=O)C1=CC=C[N+]([C@@H]2O[C@H](COP(=O)([O-])OP(=O)([O-])OC[C@H]3O[C@@H](N4C=NC5=C4N=CN=C5N)[C@H](OP(=O)([O-])[O-])[C@@H]3O)[C@@H](O)[C@H]2O)=C1
Status: approved, chemically balanced.

Literature: PMID:29398560

These participants make up RHEA:58684: FAD + NADPH + O2 + 2 H(+) = FADH2-C4alpha-hydroperoxide + NADP(+)
Comment: RHEA:58684 part of RHEA:58676 RHEA:58684 part of RHEA:58696
